OptFlux repository model AraGEM: Vitamin B6 metabolism
Organism: Arabidopsis thaliana
5 reactions and 5 genes.

reaction | equation | compartment | EC | gene rule | PMID
pfkB type carbohydrate kinase protein family | ATP_c + Pyridoxal -> ADP_c + Pyridoxal phosphate | cytosol | 2.7.1.35 | SOS4 | -
pfkB type carbohydrate kinase protein family | ATP_c + Pyridoxine -> ADP_c + Pyridoxine phosphate | cytosol | 2.7.1.35 | SOS4 | -
pfkB type carbohydrate kinase protein family | ATP_c + Pyridoxamine -> ADP_c + Pyridoxamine phosphate | cytosol | 2.7.1.35 | SOS4 | -
phosphoserine aminotransferase, putative | O-Phospho-4-hydroxy-L-threonine + 2-Oxoglutarate_c <-> 2-Oxo-3-hydroxy-4-phosphobutanoate + L-Glutamate_c | cytosol | 2.6.1.52 | AT2G17630 or PSAT | -
threonine synthase, putative | O-Phospho-4-hydroxy-L-threonine + H2O_c -> 4-Hydroxy-L-threonine + Orthophosphate_c | cytosol | 4.2.3.1 | AT1G72810 or MTO2 | -